A glycan

## Properties
- Mass: 1470.3
- Composition: (Gal)2 (GalNAc)1 (GlcNAc)2 (LFuc)3 (P)1

The glycan described above: (Gal)2 (GalNAc)1 (GlcNAc)2 (LFuc)3 (P)1
KEGG glycan G05221

## Cross-references
- CCSD
- GlyTouCan: G69799LR
- JCGGDB: JCGG-STR030391
